Possible Homo sapiens genes, matched automatically to the figure's text: PAF1

Caption: The signal transduction pathway is represented as a network diagram shown in SBGN format (Systems biology graphical notations). Proteins that are involved in the pathway are shown as green bars with names of the proteins. Complexes of the proteins are shown by combining several proteins in one node. Nodes on the diagram are connected by lines that represent reactions (binding, phosphorylation, and other types of signaling reactions). Relationship between the components of the neurotrophic signaling pathway with the F2RL1 (PAR2), EIF2AK3 (PERK), and IL15 genes. The proteins encoded by the genes of the master regulators PAR2, PERK, and IL15 are highlighted in blue. The components of the neurotrophic signaling pathway are highlighted in red. The blue border around the input points from neurotrophic signaling.
Paper: Signaling Pathways Potentially Responsible for Foam Cell Formation: Cholesterol Accumulation or Inflammatory Response—What is First?. Alexander N. Orekhov, et al. Int J Mol Sci. 2020 Apr;21(8):2716. PMC7216009, F3
Pathway figure: Signal transduction pathway is represented as a network diagram shown in SBGN format (Systems biology graphical notations)
